A drug

## Efficacy
  Diagnostic, Radioactive agent, Insulin receptor agonist

## Targets
  INSR (CD220)

## Pathways of the targets
  Insulin signaling pathway (hsa04910)

Name of this drug: Insulin I 125 (USAN)
KEGG drug D04544
Also called: Imusay-125 (TN)

## Classification
  Target-based classification of drugs > Protein kinases > Receptor tyrosine kinases (RTK) > INSR family > INSR (CD220)

## Cross-references
  PubChem: 47206390
